bisphenol A
Lutjanus peru, Comparative Toxicogenomics Database, MeSH C006780

Bisphenol A affects the expression of mRNA:
- CASP1, CASP3, GZMA (PMID 38252381)

Bisphenol A results in increased expression of mRNA:
- PRF1 (PMID 38252381)

Effects on cell and tissue processes:
- bisphenol A results in increased positive regulation of apoptotic process, in Head Kidney, Spleen, Leukocytes (PMID 38252381)
- bisphenol A results in increased positive regulation of catalase activity, in Head Kidney, Spleen, Leukocytes (PMID 38252381)
- bisphenol A results in increased positive regulation of reactive oxygen species biosynthetic process, in Head Kidney, Spleen, Leukocytes (PMID 38252381)
- bisphenol A results in increased positive regulation of superoxide dismutase activity, in Head Kidney, Leukocytes (PMID 38252381)
